Cadmium Chloride (part 31 of 32)
Mus musculus, Comparative Toxicogenomics Database, MeSH D019256

- Ascorbic Acid inhibits the reaction [[HTT gene mutant form results in increased susceptibility to Cadmium Chloride] which results in increased negative regulation of cell population proliferation], in Corpus Striatum, Neurons, Cell Line (PMID 30399392)
- [Cadmium Chloride results in increased abundance of Cadmium] which results in increased negative regulation of cell population proliferation, in Dentate Gyrus, Adult Stem Cells, Neural Stem Cells, Cells, Cultured (PMID 31271426)
- [Cadmium Chloride results in increased abundance of Cadmium] which results in increased negative regulation of cell population proliferation, in Bone Marrow, Megakaryocyte Progenitor Cells (PMID 35134237)
- [Cadmium Chloride results in increased abundance of Cadmium] which results in increased negative regulation of cell population proliferation, in Embryo, Mammalian, Limb Buds, Cells, Cultured (PMID 26408417)
- ferrous chloride inhibits the reaction [[HTT gene mutant form results in increased susceptibility to Cadmium Chloride] which results in increased negative regulation of cell population proliferation], in Corpus Striatum, Neurons, Cell Line (PMID 30399392)
- [HTT gene mutant form results in increased susceptibility to Cadmium Chloride] which results in increased negative regulation of cell population proliferation, in Corpus Striatum, Neurons, Cell Line (PMID 30399392)
- JUN promotes the reaction [[Cadmium Chloride results in increased abundance of Cadmium] which results in increased negative regulation of cell population proliferation], in Embryo, Mammalian, Limb Buds, Cells, Cultured (PMID 26408417)
- manganese chloride inhibits the reaction [[HTT gene mutant form results in increased susceptibility to Cadmium Chloride] which results in increased negative regulation of cell population proliferation], in Corpus Striatum, Neurons, Cell Line (PMID 30399392)
- zinc chloride inhibits the reaction [[HTT gene mutant form results in increased susceptibility to Cadmium Chloride] which results in increased negative regulation of cell population proliferation], in Corpus Striatum, Neurons, Cell Line (PMID 30399392)
- [Cadmium Chloride results in increased abundance of Cadmium] which results in increased negative regulation of chondrocyte differentiation, in Embryo, Mammalian, Limb Buds, Cells, Cultured (PMID 26408417)
- JUN promotes the reaction [[Cadmium Chloride results in increased abundance of Cadmium] which results in increased negative regulation of chondrocyte differentiation], in Embryo, Mammalian, Limb Buds, Cells, Cultured (PMID 26408417)
- [sodium arsenite co-treated with Cadmium Chloride co-treated with lead acetate] results in increased negative regulation of G1/S transition of mitotic cell cycle, in 3T3 Cells (PMID 24782466)
- Cadmium Chloride results in increased negative regulation of gluconeogenesis, in Kidney Tubules, Proximal (PMID 26235813)
- [sodium arsenite co-treated with Cadmium Chloride co-treated with lead nitrate co-treated with Mercuric Chloride co-treated with chromium trioxide co-treated with chromium trioxide co-treated with manganese chloride co-treated with ferric chloride] results in increased negative regulation of glutathione biosynthetic process, in Liver (PMID 39414706)
- Cadmium Chloride results in increased negative regulation of glutathione peroxidase activity, in Testis (PMID 31650475)
- Curcumin inhibits the reaction [Cadmium Chloride results in increased negative regulation of glutathione peroxidase activity], in Testis (PMID 31650475)
- Cadmium Chloride results in increased negative regulation of insulin secretion, in Blood, Serum, Pancreas, Islets of Langerhans, Cell Line, Transformed (PMID 35172228)
- Cadmium Chloride results in increased negative regulation of low-density lipoprotein particle clearance, in Blood, Serum (PMID 37482320)
- [Cadmium Chloride results in increased abundance of Cadmium] which results in increased negative regulation of megakaryocyte differentiation, in Bone Marrow (PMID 35134237)
- THPO protein inhibits the reaction [[Cadmium Chloride results in increased abundance of Cadmium] which results in increased negative regulation of megakaryocyte differentiation], in Bone Marrow, Megakaryocyte Progenitor Cells (PMID 35134237)
- [Cadmium Chloride results in increased abundance of Cadmium] which results in increased negative regulation of mitotic cell cycle, in Neural Stem Cells, Cells, Cultured (PMID 31614173)
- [sodium arsenite co-treated with Cadmium Chloride co-treated with lead acetate] results in increased negative regulation of mitotic cell cycle, in 3T3 Cells (PMID 24782466)
- Cadmium Chloride results in increased negative regulation of neutrophil chemotaxis, in Skin, Neutrophils (PMID 28666365)
- Cadmium Chloride results in increased negative regulation of neutrophil extravasation, in Skin, Neutrophils (PMID 28666365)
- [Cadmium Chloride results in increased abundance of Cadmium] which results in increased negative regulation of placenta blood vessel development, in Embryo, Mammalian, Placenta (PMID 29373603)
- [Cadmium Chloride results in increased abundance of Cadmium] which results in increased negative regulation of platelet formation, in Serum, Blood Platelets (PMID 35134237)
- Cadmium Chloride results in increased negative regulation of pyruvate kinase activity, in Kidney Tubules, Proximal (PMID 26235813)
- Cadmium Chloride results in increased negative regulation of release of sequestered calcium ion into cytosol, in Neutrophils (PMID 28666365)
- Cadmium Chloride results in increased negative regulation of superoxide dismutase activity, in Testis (PMID 31650475)
- Curcumin inhibits the reaction [Cadmium Chloride results in increased negative regulation of superoxide dismutase activity], in Testis (PMID 31650475)
- [sodium arsenite co-treated with Cadmium Chloride co-treated with lead nitrate co-treated with Mercuric Chloride co-treated with chromium trioxide co-treated with chromium trioxide co-treated with manganese chloride co-treated with ferric chloride] results in increased negative regulation of superoxide dismutase activity, in Liver (PMID 39414706)
- Cadmium Chloride results in increased negative regulation of testosterone secretion, in Blood, Serum (PMID 31650475, 37482142)
- Curcumin inhibits the reaction [Cadmium Chloride results in increased negative regulation of testosterone secretion], in Blood, Serum (PMID 31650475)
- [APOE gene polymorphism results in increased susceptibility to [Cadmium Chloride results in increased abundance of Cadmium]] which results in decreased neurogenesis, in Hippocampus (PMID 31626305)
- [Cadmium Chloride results in increased abundance of Cadmium] which results in decreased neurogenesis, in Dentate Gyrus (PMID 31271426)
- [APOE gene polymorphism results in increased susceptibility to [Cadmium Chloride results in increased abundance of Cadmium]] which results in decreased neuron differentiation, in Hippocampus (PMID 31626305)
- [Cadmium Chloride results in increased abundance of Cadmium] which results in increased neuron differentiation, in Neural Stem Cells (PMID 33387572)
- [Cadmium Chloride results in increased abundance of Cadmium] which results in decreased neuron maturation, in Lateral Ventricles, Neural Stem Cells, Cells, Cultured (PMID 36114956)
- WNT5A protein inhibits the reaction [[Cadmium Chloride results in increased abundance of Cadmium] which results in decreased neuron maturation], in Lateral Ventricles, Neural Stem Cells, Cells, Cultured (PMID 36114956)
- [Cadmium Chloride results in increased abundance of Cadmium] which results in decreased neuron projection development, in Lateral Ventricles, Neural Stem Cells, Cells, Cultured (PMID 36114956)
- [Cadmium Chloride results in increased abundance of Cadmium] which results in decreased neutrophil differentiation, in Hematopoietic Stem Cells, Neutrophils (PMID 29939372)
- Cadmium Chloride results in increased neutrophil extravasation, in Lung (PMID 35844137, 35983679)
- fargesin inhibits the reaction [Cadmium Chloride results in increased neutrophil extravasation], in Lung (PMID 35983679)
- Cadmium Chloride results in increased nitrate metabolic process, in Urine (PMID 24662163)
- Curcumin inhibits the reaction [Cadmium Chloride results in increased nitrate metabolic process], in Urine (PMID 24662163)
- Cadmium Chloride inhibits the reaction [Lipopolysaccharides results in increased nitric oxide biosynthetic process], in Macrophages, Cell Line (PMID 11031323)
- [Cadmium Chloride results in increased abundance of Cadmium] which results in decreased nucleus organization, in Liver, Cell Line, Cell Nucleus (PMID 34952138)
- [Cadmium Chloride results in increased abundance of Cadmium] which results in decreased nucleus organization, in Liver, Cell Nucleus (PMID 34952138)
- Cadmium Chloride results in decreased olfactory learning, in Brain (PMID 29029324)
- [Cadmium Chloride results in increased abundance of Cadmium] promotes the reaction [[TNFSF11 protein co-treated with CSF1R protein] results in increased osteoclast differentiation], in Bone Marrow, Monocytes, Cells, Cultured (PMID 32522522)
- [Cadmium Chloride results in increased abundance of Cadmium] which results in increased osteoclast differentiation, in Bone Marrow Cells (PMID 31793751)
- KN 93 inhibits the reaction [[Cadmium Chloride results in increased abundance of Cadmium] promotes the reaction [[TNFSF11 protein co-treated with CSF1R protein] results in increased osteoclast differentiation]], in Bone Marrow, Monocytes, Cells, Cultured (PMID 32522522)
- STO 609 inhibits the reaction [[Cadmium Chloride results in increased abundance of Cadmium] promotes the reaction [[TNFSF11 protein co-treated with CSF1R protein] results in increased osteoclast differentiation]], in Bone Marrow, Monocytes, Cells, Cultured (PMID 32522522)
- W 7 inhibits the reaction [[Cadmium Chloride results in increased abundance of Cadmium] promotes the reaction [[TNFSF11 protein co-treated with CSF1R protein] results in increased osteoclast differentiation]], in Bone Marrow, Monocytes, Cells, Cultured (PMID 32522522)
- [Cadmium Chloride results in increased abundance of Cadmium] which affects oxidative phosphorylation, in Lung (PMID 34481905)
- Cadmium Chloride results in increased peptidyl-cysteine modification (PMID 26827822)
- [Cadmium Chloride results in increased peptidyl-cysteine modification] which results in increased expression of KEAP1 protein modified form (PMID 26827822)
- Acetylcysteine inhibits the reaction [[Cadmium Chloride results in increased abundance of Cadmium] which results in increased PERK-mediated unfolded protein response], in Embryo, Mammalian, Placenta (PMID 29373603)
- [Cadmium Chloride results in increased abundance of Cadmium] which results in increased PERK-mediated unfolded protein response, in Embryo, Mammalian, Placenta (PMID 29373603)
- [ABCG2 gene mutant form results in increased susceptibility to [Cadmium Chloride results in increased abundance of Cadmium]] which results in decreased placenta blood vessel development, in Embryo, Mammalian, Placenta, Blood Vessels (PMID 37941438)
- Cadmium Chloride results in decreased placenta development, in Placenta (PMID 27984135)
- [Cadmium Chloride results in increased abundance of Cadmium] which results in decreased plasma membrane organization, in Neurons, Cell Line, Tumor (PMID 30614199)
- Cadmium Chloride results in decreased polar body extrusion after meiotic divisions, in Oocytes (PMID 29287790)
- [Cadmium Chloride results in increased abundance of Cadmium] which affects porphyrin-containing compound metabolic process, in Lung (PMID 30529385)
- [Cadmium Chloride co-treated with methylmercuric chloride] results in increased positive regulation of adipose tissue development, in Abdomen, Subcutaneous Fat (PMID 27814245)
- Cadmium Chloride results in increased positive regulation of amino acid metabolic process, in Liver (PMID 38241915)
- 4-phenylbutyric acid inhibits the reaction [Cadmium Chloride results in increased positive regulation of apoptotic process], in Testis, Spermatogonia, Epithelial Cells, Cell Line, Transformed (PMID 38242296)
- Acetylcysteine inhibits the reaction [Cadmium Chloride results in increased positive regulation of apoptotic process], in Spermatocytes, Cell Line (PMID 31676320)
- Cadmium Chloride results in increased positive regulation of apoptotic process, in Corpus Striatum, Neurons, Cell Line (PMID 30399392)
- Cadmium Chloride results in increased positive regulation of apoptotic process, in Kidney Tubules (PMID 33813002)
- Cadmium Chloride results in increased positive regulation of apoptotic process, in Testis, Spermatogonia, Epithelial Cells, Cell Line, Transformed (PMID 38242296)
- Cadmium Chloride results in increased positive regulation of apoptotic process, in Colon (PMID 38401882)
- Cadmium Chloride results in increased positive regulation of apoptotic process, in Spermatocytes, Cell Line (PMID 31676320)
- HTT gene mutant form promotes the reaction [Cadmium Chloride results in increased positive regulation of apoptotic process], in Corpus Striatum, Neurons, Cell Line (PMID 30399392)
- neoisoliquiritin inhibits the reaction [Cadmium Chloride results in increased positive regulation of apoptotic process], in Colon (PMID 38401882)
- Nigericin inhibits the reaction [neoisoliquiritin inhibits the reaction [Cadmium Chloride results in increased positive regulation of apoptotic process]], in Colon (PMID 38401882)
- SB 203580 inhibits the reaction [Cadmium Chloride results in increased positive regulation of apoptotic process], in Spermatocytes, Cell Line (PMID 31676320)
- [Sirolimus results in increased activity of PPP2CA protein] inhibits the reaction [Cadmium Chloride results in increased positive regulation of apoptotic process], in Embryo, Mammalian, Brain, Cerebral Cortex, Neurons (PMID 26046303)
- U 0126 inhibits the reaction [Cadmium Chloride results in increased positive regulation of apoptotic process], in Spermatocytes, Cell Line (PMID 31676320)
- Cadmium Chloride results in increased positive regulation of ATP metabolic process, in Kidney Tubules, Proximal (PMID 26235813)
- [Cadmium Chloride results in increased positive regulation of ATP metabolic process] which results in decreased abundance of Adenosine Triphosphate, in Kidney Tubules, Proximal (PMID 26235813)
- Buthionine Sulfoximine promotes the reaction [Cadmium Chloride results in increased positive regulation of cell death], in Hepatocytes, Cells, Cultured (PMID 26827822)
- Cadmium Chloride results in increased positive regulation of cell death, in Embryonic Stem Cells (PMID 26562325)
- Cadmium Chloride results in increased positive regulation of cell death, in Hepatocytes, Cells, Cultured (PMID 26827822, 29116755)
- Cadmium Chloride results in increased positive regulation of cell death, in Liver, Hepatocytes (PMID 29486218)
- Cholesterol inhibits the reaction [Cadmium Chloride results in increased positive regulation of cell death], in Liver, Hepatocytes (PMID 29486218)
- CTH protein inhibits the reaction [Cadmium Chloride results in increased positive regulation of cell death], in Hepatocytes, Cells, Cultured (PMID 29116755)
- KEAP1 gene mutant form inhibits the reaction [Buthionine Sulfoximine promotes the reaction [Cadmium Chloride results in increased positive regulation of cell death]], in Hepatocytes, Cells, Cultured (PMID 26827822)
- KEAP1 gene mutant form inhibits the reaction [Cadmium Chloride results in increased positive regulation of cell death], in Hepatocytes, Cells, Cultured (PMID 26827822)
- NFE2L2 gene mutant form promotes the reaction [Cadmium Chloride results in increased positive regulation of cell death], in Hepatocytes, Cells, Cultured (PMID 26827822)
- sodium tetrasulfide inhibits the reaction [Cadmium Chloride results in increased positive regulation of cell death], in Hepatocytes, Cells, Cultured (PMID 29116755)
- Cadmium Chloride results in decreased positive regulation of cell population proliferation, in Embryonic Stem Cells (PMID 26562325)
- Cadmium Chloride results in increased positive regulation of cellular response to oxidative stress, in Liver (PMID 30375035)
- [sodium arsenite co-treated with Cadmium Chloride co-treated with lead acetate] results in increased positive regulation of cellular senescence, in 3T3 Cells (PMID 24782466)
- Cadmium Chloride promotes the reaction [Cholesterol results in increased positive regulation of cholesterol storage], in Liver, Hepatocytes (PMID 29486218)
- Cadmium Chloride results in increased positive regulation of cholesterol storage, in Liver, Hepatocytes (PMID 29486218)
- Sirolimus inhibits the reaction [Cadmium Chloride promotes the reaction [Cholesterol results in increased positive regulation of cholesterol storage]], in Liver, Hepatocytes (PMID 29486218)
- Sirolimus inhibits the reaction [Cadmium Chloride results in increased positive regulation of cholesterol storage], in Liver, Hepatocytes (PMID 29486218)
- Trehalose inhibits the reaction [Cadmium Chloride promotes the reaction [Cholesterol results in increased positive regulation of cholesterol storage]], in Liver, Hepatocytes (PMID 29486218)
- Trehalose inhibits the reaction [Cadmium Chloride results in increased positive regulation of cholesterol storage], in Liver, Hepatocytes (PMID 29486218)
- Cadmium Chloride results in increased positive regulation of connective tissue replacement involved in inflammatory response wound healing, in Liver (PMID 39938575)
- NFE2L2 inhibits the reaction [Cadmium Chloride results in increased positive regulation of connective tissue replacement involved in inflammatory response wound healing], in Liver (PMID 39938575)
- Cadmium Chloride results in increased positive regulation of DNA methylation, in Placenta (PMID 27984135)
- ATF6 protein promotes the reaction [[Cadmium Chloride results in increased abundance of Cadmium] which results in increased positive regulation of endoplasmic reticulum stress-induced intrinsic apoptotic signaling pathway], in Spermatocytes, Cell Line (PMID 37261864)
- ATF6 protein promotes the reaction [[Cadmium Chloride results in increased abundance of Cadmium] which results in increased positive regulation of endoplasmic reticulum stress-induced intrinsic apoptotic signaling pathway], in Testis (PMID 37261864)
- [Cadmium Chloride results in increased abundance of Cadmium] which results in increased positive regulation of endoplasmic reticulum stress-induced intrinsic apoptotic signaling pathway, in Spermatocytes, Cell Line (PMID 37261864)
- Cadmium Chloride results in increased positive regulation of glutathione biosynthetic process, in Liver, Hepatocytes (PMID 29486218)
- [Cadmium Chloride co-treated with Potassium Dichromate] results in increased positive regulation of glutathione peroxidase activity, in Liver (PMID 25409916)
- Cadmium Chloride results in increased positive regulation of glutathione peroxidase activity, in Serum (PMID 25409916)
- Cadmium Chloride results in increased positive regulation of glutathione peroxidase activity, in Liver (PMID 25409916)
- [Cadmium Chloride results in increased abundance of Cadmium] which results in increased positive regulation of hippocampal neuron apoptotic process, in Dentate Gyrus, Adult Stem Cells, Neural Stem Cells, Cells, Cultured (PMID 31271426)
- pyrazolanthrone inhibits the reaction [[Cadmium Chloride results in increased abundance of Cadmium] which results in increased positive regulation of hippocampal neuron apoptotic process], in Dentate Gyrus, Adult Stem Cells, Neural Stem Cells, Cells, Cultured (PMID 31271426)
- [Cadmium Chloride results in increased abundance of Cadmium] which results in increased positive regulation of inflammatory response, in Lung (PMID 30529385)
- Cadmium Chloride results in increased positive regulation of inflammatory response, in Liver (PMID 38241915, 39418721)
- [sodium arsenite co-treated with Cadmium Chloride co-treated with lead nitrate co-treated with Mercuric Chloride co-treated with chromium trioxide co-treated with chromium trioxide co-treated with manganese chloride co-treated with ferric chloride] results in increased positive regulation of inflammatory response, in Liver (PMID 39414706)
- TFAM inhibits the reaction [Cadmium Chloride results in increased positive regulation of inflammatory response], in Liver (PMID 38241915)
- Cadmium Chloride results in increased positive regulation of lipid metabolic process, in Liver (PMID 38241915)
- Cadmium Chloride results in increased positive regulation of mitochondrial depolarization, in Spermatocytes, Cell Line, Mitochondria (PMID 31676320)
- SB 203580 inhibits the reaction [Cadmium Chloride results in increased positive regulation of mitochondrial depolarization], in Spermatocytes, Cell Line, Mitochondria (PMID 31676320)
- Cadmium Chloride results in decreased positive regulation of mitotic cell cycle, in Embryonic Stem Cells (PMID 26562325)
- acetovanillone inhibits the reaction [HTT gene mutant form promotes the reaction [Cadmium Chloride results in increased positive regulation of NAD(P)H oxidase activity]], in Corpus Striatum, Neurons, Cell Line (PMID 30399392)
- Cadmium Chloride results in increased positive regulation of NAD(P)H oxidase activity, in Corpus Striatum, Neurons, Cell Line (PMID 30399392)
- HTT gene mutant form promotes the reaction [Cadmium Chloride results in increased positive regulation of NAD(P)H oxidase activity], in Corpus Striatum, Neurons, Cell Line (PMID 30399392)
- Cadmium Chloride results in increased positive regulation of neuron apoptotic process, in Embryo, Mammalian, Brain, Cerebral Cortex, Neurons (PMID 26046303)
- Sirolimus inhibits the reaction [Cadmium Chloride results in increased positive regulation of neuron apoptotic process], in Embryo, Mammalian, Brain, Cerebral Cortex, Neurons (PMID 26046303)
- [Cadmium Chloride results in increased abundance of Cadmium] which results in increased positive regulation of non-canonical Wnt signaling pathway, in Hematopoietic Stem Cells (PMID 29939372)
- [[Cadmium Chloride results in increased abundance of Cadmium] which co-treated with TNFSF11 protein] results in increased positive regulation of osteoclast development, in RAW 264.7 Cells (PMID 35772369)
- LGR4 protein inhibits the reaction [[[Cadmium Chloride results in increased abundance of Cadmium] which co-treated with TNFSF11 protein] results in increased positive regulation of osteoclast development], in RAW 264.7 Cells (PMID 35772369)
- 4,6-dimorpholino-N-(4-nitrophenyl)-1,3,5-triazin-2-amine inhibits the reaction [Cadmium Chloride results in increased positive regulation of osteoclast differentiation], in Macrophages, Cell Line, Tumor (PMID 35843418)
- Cadmium Chloride results in increased positive regulation of osteoclast differentiation, in Macrophages, Cell Line, Tumor (PMID 35843418)
- Chloroquine inhibits the reaction [Cadmium Chloride results in increased positive regulation of osteoclast differentiation], in Macrophages, Cell Line, Tumor (PMID 35843418)
- Cadmium Chloride results in increased positive regulation of p38MAPK cascade, in Placenta (PMID 31152847)
- acetovanillone inhibits the reaction [[HTT gene mutant form results in increased susceptibility to Cadmium Chloride] which results in increased positive regulation of reactive oxygen species biosynthetic process], in Corpus Striatum, Neurons, Cell Line (PMID 30399392)
- Acetylcysteine inhibits the reaction [Cadmium Chloride results in increased positive regulation of reactive oxygen species biosynthetic process], in Spermatocytes, Cell Line, Mitochondria (PMID 31676320)
- Acetylcysteine inhibits the reaction [[HTT gene mutant form results in increased susceptibility to Cadmium Chloride] which results in increased positive regulation of reactive oxygen species biosynthetic process], in Corpus Striatum, Neurons, Cell Line (PMID 30399392)
- Ascorbic Acid inhibits the reaction [[HTT gene mutant form results in increased susceptibility to Cadmium Chloride] which results in increased positive regulation of reactive oxygen species biosynthetic process], in Corpus Striatum, Neurons, Cell Line (PMID 30399392)
- [Cadmium Chloride co-treated with Potassium Dichromate] results in increased positive regulation of reactive oxygen species biosynthetic process, in Liver (PMID 25409916)
- Cadmium Chloride results in increased positive regulation of reactive oxygen species biosynthetic process, in Liver (PMID 25409916)
- Cadmium Chloride results in increased positive regulation of reactive oxygen species biosynthetic process, in Liver, Hepatocytes (PMID 29486218)
- Cadmium Chloride results in increased positive regulation of reactive oxygen species biosynthetic process, in Spermatocytes, Cell Line, Mitochondria (PMID 31676320)
- DNM1L promotes the reaction [Cadmium Chloride results in increased positive regulation of reactive oxygen species biosynthetic process], in Spermatocytes, Cell Line (PMID 31676320)
- [HTT gene mutant form results in increased susceptibility to Cadmium Chloride] which results in increased positive regulation of reactive oxygen species biosynthetic process, in Corpus Striatum, Neurons, Cell Line (PMID 30399392)
- SB 203580 inhibits the reaction [Cadmium Chloride results in increased positive regulation of reactive oxygen species biosynthetic process], in Spermatocytes, Cell Line, Mitochondria (PMID 31676320)
- [sodium arsenite co-treated with Cadmium Chloride co-treated with lead acetate] results in increased positive regulation of reactive oxygen species biosynthetic process, in 3T3 Cells (PMID 24782466)
- U 0126 inhibits the reaction [Cadmium Chloride results in increased positive regulation of reactive oxygen species biosynthetic process], in Spermatocytes, Cell Line, Mitochondria (PMID 31676320)
- [[Cadmium Chloride results in increased abundance of Cadmium] which results in increased positive regulation of response to endoplasmic reticulum stress] which results in increased abundance of Calcium, in Spermatocytes, Cell Line (PMID 37261864)
- [[Cadmium Chloride results in increased abundance of Cadmium] which results in increased positive regulation of response to endoplasmic reticulum stress] which results in increased abundance of Reactive Oxygen Species, in Spermatocytes, Cell Line (PMID 37261864)
- Cadmium Chloride results in increased positive regulation of response to endoplasmic reticulum stress, in Liver (PMID 30375035)
- pyrazolanthrone inhibits the reaction [[Cadmium Chloride results in increased abundance of Cadmium] which results in increased positive regulation of response to endoplasmic reticulum stress], in Spermatocytes, Cell Line (PMID 37261864)
- SB 203580 inhibits the reaction [[Cadmium Chloride results in increased abundance of Cadmium] which results in increased positive regulation of response to endoplasmic reticulum stress], in Spermatocytes, Cell Line (PMID 37261864)
- U 0126 inhibits the reaction [[Cadmium Chloride results in increased abundance of Cadmium] which results in increased positive regulation of response to endoplasmic reticulum stress], in Spermatocytes, Cell Line (PMID 37261864)
- Cadmium Chloride promotes the reaction [Cholesterol results in increased positive regulation of sequestering of triglyceride], in Liver, Hepatocytes (PMID 29486218)
- Cadmium Chloride results in increased positive regulation of sequestering of triglyceride, in Liver, Hepatocytes (PMID 29486218)
- Sirolimus inhibits the reaction [Cadmium Chloride promotes the reaction [Cholesterol results in increased positive regulation of sequestering of triglyceride]], in Liver, Hepatocytes (PMID 29486218)
- Sirolimus inhibits the reaction [Cadmium Chloride results in increased positive regulation of sequestering of triglyceride], in Liver, Hepatocytes (PMID 29486218)
- Trehalose inhibits the reaction [Cadmium Chloride promotes the reaction [Cholesterol results in increased positive regulation of sequestering of triglyceride]], in Liver, Hepatocytes (PMID 29486218)
- Trehalose inhibits the reaction [Cadmium Chloride results in increased positive regulation of sequestering of triglyceride], in Liver, Hepatocytes (PMID 29486218)
- [Cadmium Chloride co-treated with Potassium Dichromate] results in increased positive regulation of superoxide dismutase activity, in Serum (PMID 25409916)
- Cadmium Chloride results in increased positive regulation of superoxide dismutase activity, in Serum (PMID 25409916)
- Cadmium Chloride results in increased positive regulation of T cell extravasation, in Liver (PMID 39418721)
- [Cadmium Chloride results in increased abundance of Cadmium] which results in increased protein lipidation, in Lung (PMID 36336208)
- Ascorbic Acid inhibits the reaction [Cadmium Chloride results in increased protein oxidation], in Brain (PMID 18548748)
- Cadmium Chloride inhibits the reaction [Cholesterol results in increased protein oxidation], in Liver, Hepatocytes (PMID 29486218)
- Cadmium Chloride results in increased protein oxidation, in Testis (PMID 23395783)
- Cadmium Chloride results in increased protein oxidation, in Plasma (PMID 24662163, 25502771)
- Cadmium Chloride results in increased protein oxidation, in Heart (PMID 25502771)
